The Solid Lipid Nanoparticle-Delivery System (SLN-DS) Family (TC 2.B.134)

Transporter Classification Database family. Class 2: Electrochemical Potential-driven Transporters; subclass 2.B: Nonribosomally synthesized porters.

The Solid Lipid Nanoparticle-Delivery System (SLN-DS) Family Nanoparticle-based oral therapy allow enhancment of solubility, permeability and chemical stability of many drugs, especially of drugs poorly absorbed with an impairing coincidence of oral degradation. Solid lipid nanoparticles (SLNs), absorbed and trafficked via transcellular and paracellular pathways, are one of the promising nanocarriers to overwhelm drawbacks of the poorly absorbed drugs. SLNs for improving drug oral absorption have been reviewed (Salah et al. 2020). The transversal mechanisms of SLNs across the gastrointestinal hurdles and in vitro protocols to uncover the investigations of the transmembrane absorption and transport kinetics of SLNs are also reviewed.